FOLR2
Organism: Homo sapiens
Protein name: Folate receptor beta

Ligands in cell-cell communication lists:
1. Folic acid: listed by MEBOCOST; metabolite transporter; PMID 32581311